Organism: Homo sapiens
Source: UniProt keyword, keyword

Members (7):
- C5, C6, C7, C8A, C8B, C8G, C9

Category: Target cell membrane